MNXR142648: R group artificial flux

Reaction: 8 FADH2 (MNXM1105762) [side 1] + 8 (9Z)-octadecenoyl-CoA (MNXM1364155) [side 2] + CoA (MNXM727276) [side 1] = 8 FAD (MNXM1364149) [side 1] + 9 R group 3 Coenzyme A (MNXM162992) [side 2]
Not balanced or not checked. Transport between compartments.

The same reaction in each source database:
- BiGG ARTFR32_cho (R group artificial flux): Flavin adenine dinucleotide oxidized [mitochondrion] + 1.125 R group 3 Coenzyme A [cytosol] = Octadecenoyl-CoA (n-C18:1CoA) [cytosol] + 0.125 Coenzyme A [mitochondrion] + Flavin adenine dinucleotide reduced [mitochondrion]
